C1QB (Homo sapiens): relations recorded in Comparative Toxicogenomics Database
Pathway Commons computed the links between genes from records about chemicals. Many just mean that two genes share a chemical or a treatment in the cited papers.

C1QB has its expression controlled by PTGS2.
C1QB has its state changed by ABCG2 [PMID 23896426, 37660740]; CA1 [PMID 23720494, 23896426]; EGF [PMID 1502195, 23896426]; ESR1 [PMID 23896426, 31689473]; GCLC [PMID 23896426]; HSPA1B [PMID 16513158, 23896426]; IFNA1 [PMID 16005709, 23896426]; IFNA13 [PMID 16005709, 23896426]; IFNG [PMID 19306086, 23896426]; IL1A [PMID 1502195, 9278552, 23896426]; IL1B [PMID 1502195, 23896426]; IL6 [PMID 16513158, 20471814, 21333594, 23896426]; LEP [PMID 10965932, 23896426]; MCOLN1 [PMID 20864526, 23896426]; MIR182 [PMID 22045813, 23896426]; MIR183 [PMID 22045813, 23896426]; MIR96 [PMID 22045813, 23896426]; MT1A [PMID 22995156, 23896426]; MT2A [PMID 20303360, 21328412, 23896426]; NBDY [PMID 23720494, 23896426]; NGB [PMID 19154338, 23896426]; PPCDC [PMID 23720494, 23896426]; PSEN1 [PMID 21239495, 23896426]; SLC11A2 [PMID 12388109, 19306086, 22562489, 23896426, 28904291]; SLC30A1 [PMID 18615482, 23896426].
C1QB has its state changed by SLC30A2 [PMID 17065149, 17126599, 17349999, 19494234, 19496757, 23896426]; SLC30A3 [PMID 17349999, 23896426]; SLC30A5 [PMID 17234632, 23896426]; SLC30A8 [PMID 16984975, 23896426]; SLC39A1 [PMID 11301334, 12888280, 14525987, 15322118, 17126599, 23896426 and 1 more]; SLC39A14 [PMID 23896426, 28904291]; SLC39A4 [PMID 12801924, 14709598, 15322118, 17126599, 17202136, 23896426]; SLC39A6 [PMID 12839489, 17126599, 18272141, 23896426]; SLC39A8 [PMID 18390834, 22345571, 23896426, 26102734, 34822840]; SLC47A1 [PMID 23896426, 27871888]; SLC47A2 [PMID 23896426, 27871888]; SLC8A1 [PMID 10329968, 23896426]; TNF [PMID 7532385, 16513158, 19306086, 22345571, 23896426]; TRPM7 [PMID 23896426, 30770447, 32080757]; TRPV5 [PMID 23896426, 23968883]; TRPV6 [PMID 21146870, 23896426, 23968883].
C1QB is affected by 1-naphthyl isothiocyanate [PMID 27344345]; 3,3',4,4',5-pentachlorobiphenyl [PMID 23146750, 28973690]; Arsenic Trioxide [PMID 19128835]; Selenium [PMID 19244175]; Zinc deficiency [PMID 22171008]; benzo[a]pyrene [PMID 27901495]; cadmium atom; calcitriol [PMID 26485663]; cyclosporin A [PMID 27344345]; hydroquinone O-beta-D-glucopyranoside [PMID 17103032]; medroxyprogesterone acetate [PMID 20843944]; methcathinone [PMID 22303338]; methotrexate [PMID 17400583]; nickel atom [PMID 24768652, 25583101]; nickel sulfate [PMID 16780908]; nimesulide [PMID 11810182]; propanal [PMID 26079696].
C1QB is in a complex with C1QA [PMID 938474, 14681455, 18250442, 20548024, 22536204, 26489954 and 4 more]; C1QC [PMID 938474, 14681455, 18250442, 20548024, 22536204, 26489954 and 4 more].